# Ovarian cancer G-protein coupled receptor 1 (gene GPR68, UniProt Q8BFQ3, HMDBP13666); also called G-protein coupled receptor 68, Sphingosylphosphorylcholine receptor

Organism: Mus musculus
Specific function: Proton-sensing receptor involved in pH homeostasis. May represents an osteoblastic pH sensor regulating cell-mediated responses to acidosis in bone. Mediates its action by association with G proteins that stimulates inositol phosphate (IP) production or Ca(2+) mobilization. The receptor is almost silent at pH 7.8 but fully activated at pH 6.8. Also functions as a metastasis suppressor gene in prostate cancer.
Domains: 7tm_1 (PF00001)

## Gene Ontology
Biological process: cellular response to pH; positive regulation of osteoclast development; negative regulation of monocyte differentiation; positive regulation of insulin secretion involved in cellular response to glucose stimulus; positive regulation of insulin secretion
Cellular component: plasma membrane; integral to membrane
Molecular function: G protein-coupled receptor activity

## References
PMID 15489334, PMID 16141072, PMID 12679517, PMID 17728215, PMID 18847331, PMID 19479052